2-tetradecanoyl-sn-glycerol 3-phosphate (cpd15363) in ModelSEED biochemistry

formula C17H34O7P, charge -1, mass 381.0

BiGG 2tdecg3p

Formed in:
- 2-tetradecanoyl-sn-glycerol 3-phosphate [outside] <=> 2-tetradecanoyl-sn-glycerol 3-phosphate [inside] (rxn07933)
- H2O + 1,2-ditetradecanoyl-sn-glycerol 3-phosphate <=> H+ + Myristic acid + 2-tetradecanoyl-sn-glycerol 3-phosphate (rxn09124, EC 3.1.1.32)
Consumed in:
- H2O + 2-tetradecanoyl-sn-glycerol 3-phosphate <=> 2 H+ + Glycerol-3-phosphate + Myristic acid (rxn08818, EC 3.1.1.5)